MNXR181122: alcohol dehydrogenase [NAD(P)+]

Reaction: (1R,2S,4R)-neodihydrocarveol (MNXM4156) + NADP(+) (MNXM5) = (S)-(-)-citronellal (MNXM6560) + NADPH (MNXM738702)
Not balanced or not checked.
Compounds:
- (1R,2S,4R)-neodihydrocarveol (MNXM4156; chebi:152), C10H18O, charge 0, SMILES C=C(C)[C@@H]1CC[C@@H](C)[C@@H](O)C1
- NADP(+) (MNXM5; chebi:58349), C21H25N7O17P3, charge -3, SMILES NC(=O)C1=CC=C[N+]([C@@H]2O[C@H](COP(=O)([O-])OP(=O)([O-])OC[C@H]3O[C@@H](N4C=NC5=C4N=CN=C5N)[C@H](OP(=O)([O-])[O-])[C@@H]3O)[C@@H](O)[C@H]2O)=C1
- (S)-(-)-citronellal (MNXM6560; chebi:368), C10H18O, charge 0, SMILES CC(C)=CCC[C@H](C)CC=O
- NADPH (MNXM738702; chebi:57783), C21H26N7O17P3, charge -4, SMILES NC(=O)C1=CN([C@@H]2O[C@H](COP(=O)([O-])OP(=O)([O-])OC[C@H]3O[C@@H](N4C=NC5=C4N=CN=C5N)[C@H](OP(=O)([O-])[O-])[C@@H]3O)[C@@H](O)[C@H]2O)C=CC1
EC numbers: 1.1.1.71 (alcohol dehydrogenase [NAD(P)(+)])

The same reaction in each source database:
- ModelSEED rxn35786 (alcohol dehydrogenase [NAD(P)+]; ALCOHOL-DEHYDROGENASE-NADP+-RXN.c.metaexp.CPD-10030_CPD-7986_NADP_NADPH; alcohol dehydrogenase [NAD(P)]; alcohol:NAD(P)+ oxidoreductase; aldehyde reductase (NADPH/NADH); retinal reductase): NADP + H+ + (1R,2S,4R)-Neo-dihydrocarveol = NADPH + (S)-(-)-Citronellal
